Text mining of the figure suggests these Homo sapiens genes: TLR4, IL6, IL10

Caption: Protection: The microbiota of the host activates the inflammasome by priming signal 1 for IL-1β and IL-18 secretion. The secretion of these cytokines induces migration of dendritic cells from the lung to the draining lymph node, where they prime T cells. The downstream effect of T-cell priming is protection of the host against influenza virus-induced pathology. Indirect promotion: In the case of MuLV, the microbiota of the host stimulate proliferation of lymphoid cells that are targeted by the virus. Direct promotion: Microbial ligands, such as LPS, are utilized by viruses to enhance their attachment to target cells (polio virus and reovirus) or to counteract the antivirus immune response by activating the TLR4 pathway, which leads to IL-10 production (MMTV).
Paper: Influence of Microbiota on Viral Infections. Jessica Wilks, et al. PLoS Pathog. 2012 May;8(5):e1002681. PMC3355081, F1
Pathway figure: Influence of Microbiota on Viral Infections
